tight junction protein 4
KEGG ortholog K06105
Symbol: TJP4, PILT

Pathways:
  Tight junction (map04530)

Genes in model organisms:
  Homo sapiens (human): TJAP1
  Mus musculus (house mouse): Tjap1
  Rattus norvegicus (rat): Tjap1
  Danio rerio (zebrafish): tjap1

References:
  Kawabe H et al. Pilt, a novel peripheral membrane protein at tight junctions in epithelial cells. J Biol Chem 276:48350-5 (2001) doi:10.1074/jbc.M107335200
